FGL1: pathway-derived functional interactions
Reactome functional interaction network. Organism: Homo sapiens.

- FGL1 is acted on by [expression control] CEBPB, ETS1.